Membrane Lipid Metabolism in an organism that the file does not name
Subsystem of OptFlux repository model iBP722, a genome-scale metabolic model of an organism that the file does not name. It holds 4 reactions and 7 genes.
The model file names no subsystems; reactions are grouped by the subsystem or pathway that their identifiers have in BiGG, VMH, KEGG or MetaCyc, so a group may be only a fragment of its pathway.

1. Acetyl-CoA:carbon-dioxide ligase (ADP-forming) (ACCOAC), EC 6.4.1.2
   Acetyl-CoA + ATP + Carbonic acid -> ADP + Orthophosphate + Malonyl-CoA  (cytosol)
   Genes: ((Asuc_1127 or Asuc_1381) or Asuc_0643) or Asuc_0642

2. Malonyl-CoA:[acyl-carrier-protein] S-malonyltransferase (MCOATA), EC 2.3.1.39
   Acyl-carrier protein + Malonyl-CoA <-> Malonyl-[acyl-carrier protein] + CoA  (cytosol)
   Genes: Asuc_2002

3. Acyl-[acyl-carrier-protein]:malonyl-[acyl-carrier-protein] C-acyltransferase (decarboxylating) (KAS14), EC 2.3.1.180, 2.3.1.41
   Malonyl-[acyl-carrier protein] + Acetyl-[acyl-carrier protein] <-> Acetoacetyl-[acp] + Acyl-carrier protein + CO2  (cytosol)
   Genes: Asuc_2003 or Asuc_0888

4. acetyl-CoA:[acyl-carrier-protein] S-acetyltransferase (ACOATA), EC 2.3.1.180
   Acyl-carrier protein + Acetyl-CoA <-> CoA + Acetyl-[acyl-carrier protein]  (cytosol)
   Genes: Asuc_2003